Regulator: WNT9A
Type: protein
Organism: Homo sapiens
Identifier: O14904
Protein name: Protein Wnt-9a

Targets:
1. WNT9A up-regulates CHRNA1 by binding. PMID 22309736
2. WNT9A up-regulates FZD3 by binding. PMID 15578921
3. WNT9A up-regulates LRP5 by binding. PMID 15578921
4. WNT9A up-regulates LRP6 by binding. PMID 15578921
5. WNT9A up-regulates MUSK by binding. PMID 22309736